Possible Homo sapiens genes, matched automatically to the figure's text: PLTP, LPL, MMP1, UCP1, ILK, UBC
Possible Mus musculus genes, matched automatically to the figure's text: Tal, ap, ba, Pltp, nd, Ty, Fabp3, Lpl, Cpt2, Caf, Ucp1, Ilk, Ubc

Caption: Changes in hepatic gene expression in the KEGG PPAR signalling pathway in SNEB compared to MNEB cows. Blue boxes are genes detected by RNA-seq as expressed but not SDE, red boxes are SDE genes with reduced expression in SNEB animals, green boxes are SDE genes with increased expression in SNEB animals.
Paper: RNA-seq analysis of differential gene expression in liver from lactating dairy cows divergent in negative energy balance. Matthew McCabe, et al. BMC Genomics. 2012;13:193-193. PMC3465249, F3
Pathway figure: Changes in hepatic gene expression in the KEGG PPAR signalling pathway in SNEB compared to MNEB cows
